Pathway figure: BCAA mediate resilience to stress by inducing the hippocampal BNDF/TRKB signaling through the PGC1a/FNDC5 pathway
Paper: Branched-chain amino acids mediate resilience to chronic social defeat stress by activating BDNF/TRKB signaling. Patrick Nasrallah, et al. Neurobiol Stress. 2019 Nov;11:100170. PMC6526306, F6
Text mining of the figure suggests these Homo sapiens genes: FNDC5, BDNF, HPD
